FZD5
Class: G protein-coupled receptor
Family: Class Frizzled GPCRs
Genes: human FZD5; mouse Fzd5; rat Fzd5

Ligands:
- vantictumab (antibody, antagonist; pIC50 9.0; human; PMID 22753465)